IL10
Organism: Homo sapiens
Source: CellChatDB complex, pathway

Members (6):
- IL10, IL19, IL20, IL22, IL24, IL26